A compound

[Properties]
- Formula: C10H7NO3
- Exact mass: 189.0426
- Mol weight: 189.17

[Reactions]
- this compound <=> N-Acetylindoxyl + Oxygen (R03873, EC 1.7.3.2)

[Pathways]
- Tryptophan metabolism (map00380)

The compound described above: N-Acetylisatin
KEGG compound C02172
Also called: 1-Acetylisatin

[Cross-references]
- CAS: 574-17-4
- PubChem: 5247
- ChEBI: 16050
- J-GLOBAL: J6.554D
